One subsystem of Recon3D, a genome-scale metabolic model of Homo sapiens, version 3.01: 9 reactions and 4 genes.

reaction | equation | compartment | EC | gene rule | PMID
Sterol Esterase | H2O + H+ + Lipoyllysine <=> L-Lysine + Lipoate | cytosol | 3.1.1.13 | - | 2502979
RE1944 | ATP + Lipoate <=> Diphosphate + Lipoyl-Adenosine-5'-Monophosphate | cytosol | 2.7.7.63, 6.3.1.20 | - | 10103005
Lipoate-Protein Ligase | Apoa1 + Lipoyl-Adenosine-5'-Monophosphate => AMP + Protein N6-(Lipoyl)Lysine | cytosol | 2.7.7.63 | LIPT1 | -
Dihydrolipoyl Dehydrogenase | H+ + NADH + Protein N6-(Lipoyl)Lysine <=> NAD+ + Protein N6-(Dihydrolipoyl)Lysine | cytosol | 1.8.1.4 | DLD | -
Dihydrolipoyl Dehydrogenase | H+ + NADH + Lipoate <=> NAD+ + Dihydrolipoamide | cytosol | 1.8.1.4 | DLD | -
Lipoyl Synthase | 2 H+ + 2 3'-Phosphoadenylyl Sulfate + 2 S-Adenosyl-L-Methionine + Octanoyl-ACP => 2 Adenosine 3,5-Bismonophosphate + 2 L-Methionine + 2 5'-Deoxyadenosine + Lipoyl-[ACP] | cytosol | 2.8.1.8, 2.3.1.181 | LIAS or LIPT2 | -
Lipoyl (Octanoyl) Transferase | Apoa1 + Lipoyl-[ACP] => Acyl Carrier Protein + Protein N6-(Lipoyl)Lysine | cytosol | 2.3.1.181 | LIPT2 | -
Lipoyl (Octanoyl) Transferase | Octanoyl-ACP + Apoa1 => Acyl Carrier Protein + Protein N6-(Octanoyl)Lysine | cytosol | 2.3.1.181 | LIPT2 | -
Lipoyl Synthase | 2 H+ + 2 3'-Phosphoadenylyl Sulfate + 2 S-Adenosyl-L-Methionine + Protein N6-(Octanoyl)Lysine => 2 Adenosine 3,5-Bismonophosphate + 2 L-Methionine + Protein N6-(Lipoyl)Lysine + 2 5'-Deoxyadenosine | cytosol | 2.8.1.8 | LIAS | -

Subsystem: Lipoate metabolism